Tham2008 - PDmodel, Tumour shrinkage by gemcitabine and carboplatin  (BioModels BIOMD0000000234, file BIOMD0000000234_url.xml)

Organism: Homo sapiens
Publication: PMID 18594002
Annotated as: GO:0002357, DOID:1324

Tham2008 - PDmodel, Tumour shrinkage by gemcitabine and carboplatin
This model is described in the article:
A pharmacodynamic model for the time course of tumor shrinkage by gemcitabine + carboplatin in non-small cell lung cancer patients.
Tham LS, Wang L, Soo RA, Lee SC, Lee HS, Yong WP, Goh BC, Holford NH.
Clin. Cancer Res. 2008 Jul; 14(13): 4213-4218
Abstract:
PURPOSE: This tumor response pharmacodynamic model aims to describe primary lesion shrinkage in non-small cell lung cancer over time and determine if concentration-based exposure metrics for gemcitabine or that of its metabolites, 2',2'-difluorodeoxyuridine or gemcitabine triphosphate, are better than gemcitabine dose for prediction of individual response. EXPERIMENTAL DESIGN: Gemcitabine was given thrice weekly on days 1 and 8 in combination with carboplatin, which was given only on day 1 of every cycle. Gemcitabine amount in the body and area under the concentration-time curves of plasma gemcitabine, 2',2'-difluorodeoxyuridine, and intracellular gemcitabine triphosphate in white cells were compared to determine which best describes tumor shrinkage over time. Tumor growth kinetics were described using a Gompertz-like model. RESULTS: The apparent half-life for the effect of gemcitabine was 7.67 weeks. The tumor turnover time constant was 21.8 week.cm. Baseline tumor size and gemcitabine amount in the body to attain 50% of tumor shrinkage were estimated to be 6.66 cm and 10,600 mg. There was no evidence of relapse during treatment. CONCLUSIONS: Concentration-based exposure metrics for gemcitabine and its metabolites were no better than gemcitabine amount in predicting tumor shrinkage in primary lung cancer lesions. Gemcitabine dose-based models did marginally better than treatment-based models that ignored doses of drug administered to patients. Modeling tumor shrinkage in primary lesions can be used to quantify individual sensitivity and response to antitumor effects of anticancer drugs.


Species
- Ce: initial 0

Rules and equations
- d(Ce)/dt = Exposure / 1 - Ce * Keq
- d(Size)/dt = (RateIn * Effect - Kover * Size) * Size
- Exposure = {Dose if time < Cycle_Int * N_Cycle and Dose_Int1 < rem_time and rem_time < Dose_Length; Dose if time < Cycle_Int * N_Cycle and Dose_Int2 < rem_time and rem_time < Dose_Int2 + Dose_Length; otherwise 0}
- rem_time = (time * conversion_factor - floor(time * conversion_factor / (Cycle_Int * conversion_factor)) * Cycle_Int * conversion_factor) / conversion_factor
- Keq = ln(2) / Teq
- Effect = 1 - Ce / (AE50 + Ce)
- RateIn = Size_0 * Kover
- Kover = 1 / T_Turnover

Parameters
Size = 6.66 cm; Dose = 5203.84 mg; Dose_Int1 = 0 week; Dose_Int2 = 1 week; Dose_Length = 0.44359 week; Cycle_Int = 3 week; N_Cycle = 6; conversion_factor = 604800 sec per week; AE50 = 10600 mg; Teq = 7.67 week; Size_0 = 6.66 cm; T_Turnover = 21.8 cm week